Organism: Xenopus laevis
Source: PhosphoSitePlus regulatory sites

Modified sites with a known effect (2):
- S281 phosphorylation: VPKPFNLsKGKRKHE | function: intracellular localization | protein binding: KPNB1 (induced) | note: accumulation of TPX2 at the prophase centrosome | PMID 29276125
- S291 phosphorylation: KRKHEEAsDYVSTAE | function: intracellular localization | protein binding: KPNB1 (induced) | note: accumulation of TPX2 at the prophase centrosome | PMID 29276125

Protein: tpx2.L (TPX2, microtubule-associated L homeolog)
Protein type: Cell cycle regulation; Microtubule-binding
UniProt: Q6NUF4
